Graphical representation of the mechanism of the epidermal growth factor receptor
Educational Case: Non-Small Cell Lung Cancer: Pathologic Diagnosis and Molecular Understanding. Xi Zhang, et al. Acad Pathol. 2019 Jan-Dec;6:2374289519881951. PMC6822184, F2

Graphical representation of the mechanism of the epidermal growth factor receptor. Under normal conditions, the downstream steps of the pathway are only activated when binding of the epidermal growth factor (EGF) ligand leads to phosphorylation of the kinase domains. With certain epidermal growth factor receptor (EGFR) mutations, cellular proliferation and survival occur even in the absence of the EGF ligand due to autocatalytic activity of the mutated kinases. Several drugs have been developed which inhibit the mutated kinases and improve clinical outcome.

Possible Homo sapiens genes, matched automatically to the figure's text: EGF
